(2R,3E)-phycocyanobilin (cpd33112) in ModelSEED biochemistry

formula C33H36N4O6, charge -2, mass 584.671; SMILES C/C=C1/C(=C/c2[nH]c(/C=C3N=C(/C=C4\NC(=O)C(CC)=C4C)C(C)=C\3CCC(=O)[O-])c(CCC(=O)[O-])c2C)NC(=O)[C@@H]1C; InChIKey INPDFIMLLXXDOQ-UAWLBFNISA-L

MetaCyc CPD-17222

Formed in:
- Beta-Phycoerythrocyanins-PCB155 <=> L-Cysteine-Desulfurases + (2R,3E)-phycocyanobilin (rxn41244, EC 4.4.1.30)
- Alpha-C-phycocyanin-PCB84 <=> L-Cysteine-Desulfurases + (2R,3E)-phycocyanobilin (rxn41438, EC 4.4.1.32)
- Beta-Phycoerythrocyanins-PCB84 <=> L-Cysteine-Desulfurases + (2R,3E)-phycocyanobilin (rxn41569, EC 4.4.1.29)
- Beta-C-phycocyanin-PCB155 <=> L-Cysteine-Desulfurases + (2R,3E)-phycocyanobilin (rxn44360)
- Alpha-Allophycocyanins-PCB84 <=> L-Cysteine-Desulfurases + (2R,3E)-phycocyanobilin (rxn44732)
- (3Z)-Phycocyanobilin <=> (2R,3E)-phycocyanobilin (rxn46230)
- Beta-C-phycocyanin-PCB82 <=> L-Cysteine-Desulfurases + (2R,3E)-phycocyanobilin (rxn46240)
- alpha-Phycoerythrocyanins <=> (2R,3E)-phycocyanobilin (rxn46619, EC 4.4.1.31)
- Beta-Allophycocyanins-PCB84 <=> L-Cysteine-Desulfurases + (2R,3E)-phycocyanobilin (rxn47126)
- a [phycoerythrocyanin alpha-subunit]-Cys84-(15Z)-phycoviolobilin <=> L-Cysteine-Desulfurases + (2R,3E)-phycocyanobilin (rxn58012)